# Prunetin
KEGG compound C10521

Properties:
* Formula: C16H12O5
* Exact mass: 284.0685
* Mol weight: 284.26

Reactions:
* Genistein + S-Adenosyl-L-methionine <=> Prunetin + S-Adenosyl-L-homocysteine (R06794, EC 2.1.1.150)

Pathways:
* Isoflavonoid biosynthesis (map00943)

Classification:
* Lipids > PK  Polyketides > PK12 Flavonoids > PK1205 Isoflavonoids
* Phytochemical compounds > Flavonoids > Isoflavonoids > Isoflavones

Cross-references:
* CAS: 552-59-0
* PubChem: 12704
* LIPIDMAPS: LMPK12050353
* KNApSAcK: C00002564
* NIKKAJI: J61.257J
